ostn (ZFIN:ZDB-GENE-121211-2)
Organism: Danio rerio
Type: Gene Ontology causal activity model

Annotated activities:
- ostn acts causally upstream of or within endochondral ossification [PMID 27993976]
- ostn acts causally upstream of or within cartilage development [PMID 27993976]